Organism: Burkholderia orbicola (strain AU 1054)

Sub-pathway: D-glyceraldehyde 3-phosphate and glycerone phosphate from D-glucose
Step 2 of 4: Glucose-6-phosphate isomerase, gene pgi (Bcen_6162), UniProt Q1BH79, EC 5.3.1.9
  alpha-D-glucose 6-phosphate = beta-D-fructose 6-phosphate [RHEA:11816]
  Location: Cytoplasm
  Evidence for the pathway: by sequence model

Sub-pathway: pyruvate from D-glyceraldehyde 3-phosphate
Step 4 of 5: Enolase, gene eno (Bcen_5970), UniProt Q1BHS0, EC 4.2.1.11
  (2R)-2-phosphoglycerate = phosphoenolpyruvate + H2O [RHEA:10164]
  Cofactors: Mg(2+)
  Location: Cytoplasm. Secreted. Cell surface
  Evidence for the pathway: by sequence model

Pathway: glycolysis (carbohydrate degradation) in Burkholderia orbicola (strain AU 1054).
